Rotavirus inner capsid protein VP6
KEGG ortholog K24597
Symbol: VP6

Pathways
* Virion - Rotavirus (map03271)

Functional classification
* KEGG Orthology (KO) > Brite Hierarchies > Viral protein families > Viral proteins
* KEGG Orthology (KO) > Brite Hierarchies > Viral protein families > Viral fusion proteins
* Viral proteins > dsRNA viruses > Rotavirus
* Viral fusion proteins > Unclassified viral fusion proteins > Reoviridae

References
* Small C et al. Genome heterogeneity of SA11 rotavirus due to reassortment with "O" agent. Virology 359:415-24 (2007) doi:10.1016/j.virol.2006.09.024
* Li Z et al. Rotavirus architecture at subnanometer resolution. J Virol 83:1754-66 (2009) doi:10.1128/JVI.01855-08
